Biosynthetic and signal transduction pathways of GAs
Integrating Transcriptomics and Metabolomics to Comprehensively Analyze Phytohormone Regulatory Mechanisms in Rhododendron chrysanthum Pall. Under UV-B Radiation. Wang Yu, et al. Int J Mol Sci. 2025 Feb;26(4). PMC11855671, F3

Biosynthetic and signal transduction pathways of GAs. CYP701, ent-kaurene oxidase; GA, GA; GA3ox, GA3-oxidase; GID1, GA insensitive dwarf 1; DELLA, DELLA protein. The heat map represents the expression profile of DEGs. Green represents down-regulation and red represents up-regulation. This point indicates the change in compound content in R. chrysanthum under UV-B radiation, with red dots being up-regulated and green dots being down-regulated

Possible Homo sapiens genes, matched automatically to the figure's text: AOC1, NAA15, GAST, GALNS, PAGR1, SUGCT, PIF1, DCD
